Reaction: arsenate (MNXM1137656) + 2 H(+) (MNXM1) + a reduced thioredoxin (MNXM741335) = an oxidized thioredoxin (MNXM729078) + arsenous acid (MNXM739275) + H2O (WATER)
Mass and charge balanced.
Compounds:
- arsenate (MNXM1137656; chebi:48597), HAsO4, charge -2, SMILES [H]O[As](=O)([O-])[O-]
- H(+) (MNXM1; mnx:PROTON), H, charge 1, SMILES [H+]
- a reduced thioredoxin (MNXM741335; metacycM:Red-Thioredoxin), C10H14N4O4S2*4, charge 0, SMILES [*]NC(CS)C(=O)NC([*])C(=O)NC([*])C(=O)NC(CS)C([*])=O
- an oxidized thioredoxin (MNXM729078; metacycM:Ox-Thioredoxin), C10H12N4O4S2*4, charge 0, SMILES [*]NC1CSSCC(C([*])=O)NC(=O)C([*])NC(=O)C([*])NC1=O
- arsenous acid (MNXM739275; chebi:49900), H3AsO3, charge 0, SMILES [H]O[As](O[H])O[H]
- H2O (WATER; mnx:WATER), H2O, charge 0, SMILES [H]O[H]

The same reaction in each source database:
- MetaCyc: arsenate + a reduced thioredoxin + 2 H+ => arsenous acid + an oxidized thioredoxin + H2O

Names: arsenate reductase (thioredoxin) activity; arsenate reductase (thioredoxin)
EC numbers: 1.20.4.4 (arsenate reductase (thioredoxin))
Source identifiers: MetaCyc RXN-10737
MetaNetX MNXR153052
